GMP biosynthesis in Pediococcus pentosaceus (strain ATCC 25745 / CCUG 21536 / LMG 10740 / 183-1w)

Class: Purine metabolism

Sub-pathway: GMP from XMP (L-Gln route)
Step 1 of 1: GMP synthase [glutamine-hydrolyzing], gene guaA (PEPE_0412), UniProt Q03H14, EC 6.3.5.2
  XMP + L-glutamine + ATP + H2O = GMP + L-glutamate + AMP + diphosphate + 2 H(+) [RHEA:11680]
  Evidence for the pathway: by sequence model
